Curated chemical-gene interactions, Comparative Toxicogenomics Database
Organism: Canis lupus familiaris

Effects on cell and tissue processes:
- [the compound co-treated with (5'-(4-amino-7,7-dimethyl-2-trifluoromethyl-7H-pyrimido(4,5-b)(1,4)oxazin-6-yl)-2',3'-dihydrospiro(cyclohexane-1,1'-inden)-4-yl)acetic acid] results in increased L-aspartate:2-oxoglutarate aminotransferase activity, in Plasma (PMID 29479035)
- Orlistat inhibits the reaction [[the compound co-treated with (5'-(4-amino-7,7-dimethyl-2-trifluoromethyl-7H-pyrimido(4,5-b)(1,4)oxazin-6-yl)-2',3'-dihydrospiro(cyclohexane-1,1'-inden)-4-yl)acetic acid] results in increased L-aspartate:2-oxoglutarate aminotransferase activity], in Plasma (PMID 29479035)

Compound: Corn Oil (MeSH D003314)
